# Phosphatidylinositol 3-kinase (PIK3CA, PIK3R1)

Organism: Bos taurus
Source: CORUM
Purification: anti bait coimmunoprecipitation; pull down
Reference: PMID 8313896

The results demonstrate that p110 is able to form a stable, active PI 3-kinase complex with either of the p85 isoforms.

Subunits (2):
- PIK3R1 (phosphoinositide-3-kinase regulatory subunit 1): Phosphatidylinositol 3-kinase regulatory subunit alpha
- PIK3CA (phosphatidylinositol-4,5-bisphosphate 3-kinase catalytic subunit alpha): Phosphatidylinositol 4,5-bisphosphate 3-kinase catalytic subunit alpha isoform

Synonyms: PI3-kinase p85-subunit alpha- PI3-kinase p110 complex
Functions: phosphatidylinositol-mediated signaling; phosphatidylinositol phosphorylation
